Organism: Mus musculus
Source: iPTMnet
Note: the organism is that of the substrates

Substrates (phosphorylation sites) (2):
- Frs2 (fibroblast growth factor receptor substrate 2): Y196 (UniProt); Y306 (UniProt); Y349 (UniProt); Y392 (UniProt); Y436 (UniProt); Y471 (UniProt); PMID 11353842
- Zdhhc3 (zinc finger, DHHC domain containing 3): Y18 (UniProt); PMID 27247265

Enzyme: FGFR1
